Pathway figure: Arachis hypogaea resveratrol synthase 3 alters the expression pattern of UDP-glycosyltransferase genes in developing rice seeds
Paper: Arachis hypogaea resveratrol synthase 3 alters the expression pattern of UDP-glycosyltransferase genes in developing rice seeds. Choonseok Lee, et al. PLoS One. 2021;16(1):e0245446. PMC7808588, F1
Candidate Homo sapiens genes, from OCR of the figure and alias matching: LYST

Caption: PAL, phenylalanine ammonia-lyase; C4H, cinnamate 4-hydroxylase; 4CL, 4-coumarate: CoA ligase; CHS, chalcone synthase; AhRS3, Arachis hypogaea resveratrol synthase 3. The pathway shown in red is based on the results obtained from the developing seeds of I.526.
